Curated chemical-gene interactions, Comparative Toxicogenomics Database
Organism: Cavia

Interactions in context:
- [Ascorbic Acid co-treated with the compound] results in decreased activity of CASP3 protein (PMID 22149461)
- [Ascorbic Acid co-treated with the compound] results in decreased expression of COL1A1 mRNA (PMID 22149461)
- [Ascorbic Acid co-treated with the compound] results in decreased expression of CYP2E1 mRNA (PMID 22149461)
- [Ascorbic Acid co-treated with the compound] results in decreased expression of TGFB1 mRNA (PMID 22149461)
- [Ascorbic Acid co-treated with the compound] results in decreased expression of TNF mRNA (PMID 22149461)

Compound: Ethanol (MeSH D000431)
